A KEGG ortholog group

The ortholog described above: Ackermannviridae endonuclease V N-glycosylase UV repair enzyme
KEGG ortholog K27218
